# References for The Glutamate-gated Ion Channel (GIC) Family of Neurotransmitter Receptors (TC 1.A.10) (part 1 of 2)

Achzet, L.M. and D.A. Jackson. (2024). Sex-Dependent Differences in the Ischemia/Reperfusion-Induced Expression of AMPA Receptors. Int J Mol Sci 25:.
Alexander, S.P.H. and J.A. Peters. (1997). Receptor and ion channel nomenclature supplement. Trends Pharmacol. Sci. 18: 36-40.
Allen, J.P., K.B. Garber, R. Perszyk, C.T. Khayat, S.A. Kell, M. Kaneko, C. Quindipan, S. Saitta, R.L. Ladda, S. Hewson, M. Inbar-Feigenberg, C. Prasad, A.N. Prasad, L. Olewiler, W. Mu, L.S. Rosenthal, M. Scala, P. Striano, F. Zara, T.W. McCullock, R.T. Jauss, J.R. Lemke, D.M. MacLean, C. Zhu, H. Yuan, S.J. Myers, and S.F. Traynelis. (2023). Clinical features, functional consequences, and rescue pharmacology of missense GRID1 and GRID2 human variants. Hum Mol Genet. [Epub: Ahead of Print]
Alsaloum, M., R. Kazi, Q. Gan, J. Amin, and L.P. Wollmuth. (2016). A Molecular Determinant of Subtype-Specific Desensitization in Ionotropic Glutamate Receptors. J. Neurosci. 36: 2617-2622.
Amin, J.B., A. Gochman, M. He, N. Certain, and L.P. Wollmuth. (2020). NMDA Receptors Require Multiple Pre-opening Gating Steps for Efficient Synaptic Activity. Neuron. [Epub: Ahead of Print]
Amin, J.B., C.L. Salussolia, K. Chan, M.C. Regan, J. Dai, H.X. Zhou, H. Furukawa, M.E. Bowen, and L.P. Wollmuth. (2017). Divergent roles of a peripheral transmembrane segment in AMPA and NMDA receptors. J Gen Physiol. [Epub: Ahead of Print]
Amin, J.B., G.R. Moody, and L.P. Wollmuth. (2021). From bedside-to-bench: What disease-associated variants are teaching us about the NMDA receptor. J. Physiol. 599: 397-416.
Amin, J.B., M. He, R. Prasad, X. Leng, H.X. Zhou, and L.P. Wollmuth. (2023). Two gates mediate NMDA receptor activity and are under subunit-specific regulation. Nat Commun 14: 1623.
Amin, J.B., X. Leng, A. Gochman, H.X. Zhou, and L.P. Wollmuth. (2018). A conserved glycine harboring disease-associated mutations permits NMDA receptor slow deactivation and high Ca permeability. Nat Commun 9: 3748.
Armstrong, N., J. Jasti, M. Beich-Frandsen, and E. Gouaux. (2006). Measurement of conformational changes accompanying desensitization in an ionotropic glutamate receptor. Cell 127: 85-97.
Ayalon, G., E. Segev, S. Elgavish, and Y. Stern-Bach. (2005). Two regions in the N-terminal domain of ionotropic glutamate receptor 3 form the subunit oligomerization interfaces that control subtype-specific receptor assembly. J Biol Chem. 280: 15053-15060.
Bachurin, S.O., G.F. Makhaeva, E.F. Shevtsova, A.Y. Aksinenko, V.V. Grigoriev, P.N. Shevtsov, T.V. Goreva, T.A. Epishina, N.V. Kovaleva, E.A. Pushkareva, N.P. Boltneva, S.V. Lushchekina, A.V. Gabrelyan, V.L. Zamoyski, L.G. Dubova, E.V. Rudakova, V.P. Fisenko, E.V. Bovina, and R.J. Richardson. (2021). Conjugation of Aminoadamantane and γ-Carboline Pharmacophores Gives Rise to Unexpected Properties of Multifunctional Ligands. Molecules 26:.
Bats C., Soto D., Studniarczyk D., Farrant M. and Cull-Candy SG. (2012). Channel properties reveal differential expression of TARPed and TARPless AMPARs in stargazer neurons. Nat Neurosci. 15(6):853-61.
Becchetti, A., S. Pillozzi, R. Morini, E. Nesti, and A. Arcangeli. (2010). New insights into the regulation of ion channels by integrins. Int Rev Cell Mol Biol 279: 135-190.
Bettler B., J. Boulter, I. Hermans-Borgmeyer, A. O'Shea-Greenfield, E.S. Deneris, C. Moll, U. Borgmeyer, M. Hollmann, S. Heinemann. (1990). Cloning of a novel glutamate receptor subunit, GluR5: expression in the nervous system during development. Neuron. 5: 583-595.
Bhatia, N.K., E. Carrillo, R.J. Durham, V. Berka, and V. Jayaraman. (2020). Allosteric Changes in the NMDA Receptor Associated with Calcium-Dependent Inactivation. Biophys. J. [Epub: Ahead of Print]
Birdsey-Benson, A., A. Gill, L.P. Henderson, and D.R. Madden. (2010). Enhanced efficacy without further cleft closure: reevaluating twist as a source of agonist efficacy in AMPA receptors. J. Neurosci. 30: 1463-1470.
Bouron, A. (2020). Transcriptomic Profiling of Ca2+ Transport Systems During the Formation of the Cerebral Cortex in Mice. Cells 9:.
Bowie, D. (2018). Polyamine-mediated channel block of ionotropic glutamate receptors and its regulation by auxiliary proteins. J. Biol. Chem. [Epub: Ahead of Print]
Brünger, T., E. Pérez-Palma, L. Montanucci, M. Nothnagel, R.S. Møller, S. Schorge, S. Zuberi, J. Symonds, J.R. Lemke, A. Brunklaus, S.F. Traynelis, P. May, and D. Lal. (2023). Conserved patterns across ion channels correlate with variant pathogenicity and clinical phenotypes. Brain 146: 923-934.
Bulychev, A.A., N.A. Krupenina, S.Y. Shapiguzov, and A.V. Alova. (2023). Plasma membrane-chloroplast interactions activated by the hyperpolarizing response in characean cells. Plant Physiol. Biochem 201: 107836. [Epub: Ahead of Print]
Cais, O., B. Herguedas, K. Krol, S.G. Cull-Candy, M. Farrant, and I.H. Greger. (2014). Mapping the interaction sites between AMPA receptors and TARPs reveals a role for the receptor N-terminal domain in channel gating. Cell Rep 9: 728-740.
Campbell, J.C., L.F. Polan-Couillard, I.D. Chin-Sang, and W.G. Bendena. (2016). NPR-9, a Galanin-Like G-Protein Coupled Receptor, and GLR-1 Regulate Interneuronal Circuitry Underlying Multisensory Integration of Environmental Cues in Caenorhabditis elegans. PLoS Genet 12: e1006050.
Carbone, A.L. and A.J. Plested. (2016). Superactivation of AMPA receptors by auxiliary proteins. Nat Commun 7: 10178.
Carrillo, E., C.U. Gonzalez, V. Berka, and V. Jayaraman. (2021). Delta glutamate receptors are functional glycine- and ᴅ-serine-gated cation channels in situ. Sci Adv 7: eabk2200.
Carrillo, E., S.A. Shaikh, V. Berka, R.J. Durham, D.B. Litwin, G. Lee, D.M. MacLean, L.M. Nowak, and V. Jayaraman. (2020). Mechanism of modulation of AMPA receptors by TARP-γ8. J Gen Physiol 152:.
Černý, J., P. Božíková, A. Balík, S.M. Marques, and L. Vyklický. (2019). NMDA Receptor Opening and Closing-Transitions of a Molecular Machine Revealed by Molecular Dynamics. Biomolecules 9:.
Certain, N., Q. Gan, J. Bennett, H. Hsieh, and L.P. Wollmuth. (2023). Differential regulation of tetramerization of the AMPA receptor glutamate-gated ion channel by auxiliary subunits. J. Biol. Chem. 105227. [Epub: Ahead of Print]
Chaudhry, C., A.J. Plested, P. Schuck, and M.L. Mayer. (2009). Energetics of glutamate receptor ligand binding domain dimer assembly are modulated by allosteric ions. Proc. Natl. Acad. Sci. USA 106: 12329-12334.
Chen, C., E. Buhl, M. Xu, V. Croset, J.S. Rees, K.S. Lilley, R. Benton, J.J. Hodge, and R. Stanewsky. (2015). Drosophila Ionotropic Receptor 25a mediates circadian clock resetting by temperature. Nature 527: 516-520.
Chen, G.-Q., C. Cui, M.L. Mayer, and E. Gouaux. (1999). Functional characterization of a potassium-selective prokaryotic glutamate receptor. Nature 402: 817-819.
Chen, J.Z., W.B. Church, K. Bastard, A.P. Duff, and T. Balle. (2023). Binding and Dynamics Demonstrate the Destabilization of Ligand Binding for the S688Y Mutation in the NMDA Receptor GluN1 Subunit. Molecules 28:.
Chen, M., S. Ma, H. Liu, Y. Dong, J. Tang, Z. Ni, Y. Tan, C. Duan, H. Li, H. Huang, Y. Li, X. Cao, C.J. Lingle, Y. Yang, and H. Hu. (2024). Brain region-specific action of ketamine as a rapid antidepressant. Science 385: eado7010.
Chen, Q., Y. Man, J. Li, D. Pei, and W. Wu. (2017). Olfactory Ionotropic Receptors in Mosquito Aedes albopictus (Diptera: Culicidae). J Med Entomol. [Epub: Ahead of Print]
Chen, S., Y. Zhao, Y. Wang, M. Shekhar, E. Tajkhorshid, and E. Gouaux. (2017). Activation and Desensitization Mechanism of AMPA Receptor-TARP Complex by Cryo-EM. Cell. [Epub: Ahead of Print]
Chen, W., A. Tankovic, P.B. Burger, H. Kusumoto, S.F. Traynelis, and H. Yuan. (2017). Functional Evaluation of a De Novo GRIN2A Mutation Identified in a Patient with Profound Global Developmental Delay and Refractory Epilepsy. Mol Pharmacol. [Epub: Ahead of Print]
Chen, X., Y. Ouyang, Y. Fan, B. Qiu, G. Zhang, and F. Zeng. (2018). The Pathway of Transmembrane Cadmium Influx via Calcium-Permeable Channels and Its Spatial Characteristics along Rice Root. J Exp Bot. [Epub: Ahead of Print]
Chou, T.H., M. Epstein, K. Michalski, E. Fine, P.C. Biggin, and H. Furukawa. (2022). Structural insights into binding of therapeutic channel blockers in NMDA receptors. Nat Struct Mol Biol 29: 507-518.
Chou, T.H., M. Epstein, R.G. Fritzemeier, N.S. Akins, S. Paladugu, E.Z. Ullman, D.C. Liotta, S.F. Traynelis, and H. Furukawa. (2024). Molecular mechanism of ligand gating and opening of NMDA receptor. Nature 632: 209-217.
Chou, T.H., N. Tajima, A. Romero-Hernandez, and H. Furukawa. (2020). Structural Basis of Functional Transitions in Mammalian NMDA Receptors. Cell. [Epub: Ahead of Print]
Cokić, B. and V. Stein. (2008). Stargazin modulates AMPA receptor antagonism. Neuropharmacology 54: 1062-1070.
Coombs, I.D. and M. Farrant. (2023). An unexpected role for a glutamate receptor. Science 382: 1363-1364.
Coombs, I.D., D. Soto, M. Zonouzi, M. Renzi, C. Shelley, M. Farrant, and S.G. Cull-Candy. (2012). Cornichons modify channel properties of recombinant and glial AMPA receptors. J. Neurosci. 32: 9796-9804.
Dai, J., C. Patzke, K. Liakath-Ali, E. Seigneur, and T.C. Südhof. (2021). GluD1 is a signal transduction device disguised as an ionotropic receptor. Nature 595: 261-265.
Danielson, E., J. Metallo, and S.H. Lee. (2012). Role of TARP interaction in S-SCAM-mediated regulation of AMPA receptors. Channels (Austin) 6: 393-397.
Das, U., J. Kumar, M.L. Mayer, and A.J. Plested. (2010). Domain organization and function in GluK2 subtype kainate receptors. Proc. Natl. Acad. Sci. USA 107: 8463-8468.
Davies, B., L.A. Brown, O. Cais, J. Watson, A.J. Clayton, V.T. Chang, D. Biggs, C. Preece, P. Hernandez-Pliego, J. Krohn, A. Bhomra, S.R.F. Twigg, A. Rimmer, A. Kanapin, , A. Sen, Z. Zaiwalla, G. McVean, R. Foster, P. Donnelly, J.C. Taylor, E. Blair, D. Nutt, A.R. Aricescu, I.H. Greger, S.N. Peirson, J. Flint, and H.C. Martin. (2017). A point mutation in the ion conduction pore of AMPA receptor GRIA3 causes dramatically perturbed sleep patterns as well as intellectual disability. Hum Mol Genet 26: 3869-3882.
Deng, X., T. Suito, M. Tominaga, and T. Sokabe. (2025). Monoacylglycerol acyltransferase maintains ionotropic receptor expression for cool temperature sensing and avoidance in Drosophila. Commun Biol 8: 765.
Dolino, D.M., S. Chatterjee, D.M. MacLean, C. Flatebo, L.D.C. Bishop, S.A. Shaikh, C.F. Landes, and V. Jayaraman. (2017). The structure-energy landscape of NMDA receptor gating. Nat Chem Biol. [Epub: Ahead of Print]
Dong, H. and H.X. Zhou. (2011). Atomistic mechanism for the activation and desensitization of an AMPA-subtype glutamate receptor. Nat Commun 2: 354.
Du J., Dong H. and Zhou HX. (2012). Size matters in activation/inhibition of ligand-gated ion channels. Trends Pharmacol Sci. 33(9):482-93.
Durham, R.J., N. Paudyal, E. Carrillo, N.K. Bhatia, D.M. Maclean, V. Berka, D.M. Dolino, A.A. Gorfe, and V. Jayaraman. (2020). Conformational spread and dynamics in allostery of NMDA receptors. Proc. Natl. Acad. Sci. USA 117: 3839-3847.
Dutta A., Krieger J., Lee JY., Garcia-Nafria J., Greger IH. and Bahar I. (2015). Cooperative Dynamics of Intact AMPA and NMDA Glutamate Receptors: Similarities and Subfamily-Specific Differences. Structure. 23(9):1692-704.
Elegheert, J., W. Kakegawa, J.E. Clay, N.F. Shanks, E. Behiels, K. Matsuda, K. Kohda, E. Miura, M. Rossmann, N. Mitakidis, J. Motohashi, V.T. Chang, C. Siebold, I.H. Greger, T. Nakagawa, M. Yuzaki, and A.R. Aricescu. (2016). Structural basis for integration of GluD receptors within synaptic organizer complexes. Science 353: 295-299.
Fisher, J.L. and D.D. Mott. (2012). The auxiliary subunits neto1 and neto2 reduce voltage-dependent inhibition of recombinant kainate receptors. J. Neurosci. 32: 12928-12933.
Fu, H., Z. Chen, L. Josephson, Z. Li, and S.H. Liang. (2019). Positron Emission Tomography (PET) Ligand Development for Ionotropic Glutamate Receptors: Challenges and Opportunities for Radiotracer Targeting N-Methyl-d-aspartate (NMDA), α-Amino-3-hydroxy-5-methyl-4-isoxazolepropionic Acid (AMPA), and Kainate Receptors. J Med Chem 62: 403-419.
Fukata, Y., A.V. Tzingounis, J.C. Trinidad, M. Fukata, A.L. Burlingame, R.A. Nicoll, and D.S. Bredt. (2005). Molecular constituents of neuronal AMPA receptors. J. Cell Biol. 169: 399-404.
Furon, J., M. Yetim, E. Pouettre, S. Martinez de Lizarrondo, E. Maubert, Y. Hommet, L. Lebouvier, Z. Zheng, C. Ali, and D. Vivien. (2023). Blood tissue Plasminogen Activator (tPA) of liver origin contributes to neurovascular coupling involving brain endothelial N-Methyl-D-Aspartate (NMDA) receptors. Fluids Barriers CNS 20: 11.
Furukawa, H., S.K. Singh, R. Mancusso, and E. Gouaux. (2005). Subunit arrangement and function in NMDA receptors. Nature 438: 185-192.
Gan, Q., J. Dai, H.X. Zhou, and L.P. Wollmuth. (2016). The Transmembrane Domain Mediates Tetramerization of α-Amino-3-hydroxy-5-methyl-4-isoxazolepropionic Acid (AMPA) Receptors. J. Biol. Chem. 291: 6595-6606.
Gangwar, S.P., M.V. Yelshanskaya, M. Aktolun, L.Y. Yen, T.P. Newton, K. Strømgaard, M.G. Kurnikova, and A.I. Sobolevsky. (2024). Trapping of spermine, Kukoamine A, and polyamine toxin blockers in GluK2 kainate receptor channels. Nat Commun 15: 10257.
Ghilarducci, K., V.C. Cabana, C. Desroches, K. Chabi, S. Bourgault, L. Cappadocia, and M.P. Lussier. (2021). Functional interaction of ubiquitin ligase RNF167 with UBE2D1 and UBE2N promotes ubiquitination of AMPA receptor. FEBS J. 288: 4849-4868.
Gibb, A., K.K. Ogden, M.J. McDaniel, K.M. Vance, S.A. Kell, C. Butch, P. Burger, D.C. Liotta, and S.F. Traynelis. (2018). A structurally-derived model of subunit-dependent NMDA receptor function. J. Physiol. [Epub: Ahead of Print]
Gill, A., A. Birdsey-Benson, B.L. Jones, L.P. Henderson, and D.R. Madden. (2008). Correlating AMPA receptor activation and cleft closure across subunits: crystal structures of the GluR4 ligand-binding domain in complex with full and partial agonists. Biochemistry 47: 13831-13841.
Golubeva, E.A., M.I. Lavrov, E.V. Radchenko, and V.A. Palyulin. (2022). Diversity of AMPA Receptor Ligands: Chemotypes, Binding Modes, Mechanisms of Action, and Therapeutic Effects. Biomolecules 13:.
Gonzalez, C.U. and V. Jayaraman. (2024). Structural dynamics in α-amino-3-hydroxy-5-methyl-4-isoxazole propionic acid receptor gating. Curr. Opin. Struct. Biol. 87: 102833.
Gonzalez, C.U., E. Carrillo, V. Berka, and V. Jayaraman. (2021). Structural Arrangement Produced by Concanavalin A Binding to Homomeric GluK2 Receptors. Membranes (Basel) 11:.
Gouaux, E. (2004). Structure and function of AMPA receptors. J. Physiol. 554: 249-253.
Greiner, T., A. Moroni, J.L. Van Etten, and G. Thiel. (2018). Genes for Membrane Transport Proteins: Not So Rare in Viruses. Viruses 10:.
Greppi, C., W.J. Laursen, G. Budelli, E.C. Chang, A.M. Daniels, L. van Giesen, A.L. Smidler, F. Catteruccia, and P.A. Garrity. (2020). Mosquito heat seeking is driven by an ancestral cooling receptor. Science 367: 681-684.
Gudasheva, T.A., V.V. Grigoriev, K.N. Koliasnikova, V.L. Zamoyski, and S.B. Seredenin. (2016). Neuropeptide cycloprolylglycine is an endogenous positive modulator of AMPA receptors. Dokl Biochem Biophys 471: 387-389.
Ha, T.J., A.B. Kohn, Y.V. Bobkova, and L.L. Moroz. (2006). Molecular characterization of NMDA-like receptors in Aplysia and Lymnaea: relevance to memory mechanisms. Biol Bull 210: 255-270.
Haddow, K., P.C. Kind, and G.E. Hardingham. (2022). NMDA Receptor C-Terminal Domain Signalling in Development, Maturity, and Disease. Int J Mol Sci 23:.
Hald, H., P. Naur, D.S. Pickering, D. Sprogøe, U. Madsen, D.B. Timmermann, P.K. Ahring, T. Liljefors, A. Schousboe, J. Egebjerg, M. Gajhede, and J.S. Kastrup. (2007). Partial agonism and antagonism of the ionotropic glutamate receptor iGLuR5: structures of the ligand-binding core in complex with domoic acid and 2-amino-3-[5-tert-butyl-3-(phosphonomethoxy)-4-isoxazolyl]propionic acid. J. Biol. Chem. 282: 25726-25736.
Hamada, S., I. Ogawa, M. Yamasaki, Y. Kiyama, H. Kassai, A.M. Watabe, K. Nakao, A. Aiba, M. Watanabe, and T. Manabe. (2014). The glutamate receptor GluN2 subunit regulates synaptic trafficking of AMPA receptors in the neonatal mouse brain. Eur J. Neurosci. 40: 3136-3146.
Herguedas, B., B.K. Kohegyi, J.N. Dohrke, J.F. Watson, D. Zhang, H. Ho, S.A. Shaikh, R. Lape, J.M. Krieger, and I.H. Greger. (2022). Mechanisms underlying TARP modulation of the GluA1/2-γ8 AMPA receptor. Nat Commun 13: 734.
Herguedas, B., J.F. Watson, H. Ho, O. Cais, J. García-Nafría, and I.H. Greger. (2019). Architecture of the heteromeric GluA1/2 AMPA receptor in complex with the auxiliary subunit TARP γ8. Science 364:.
Hoffman, J.L., S. Faccidomo, B.L. Saunders, S.M. Taylor, M. Kim, and C.W. Hodge. (2021). Inhibition of AMPA receptors (AMPARs) containing transmembrane AMPAR regulatory protein γ-8 with JNJ-55511118 shows preclinical efficacy in reducing chronic repetitive alcohol self-administration. Alcohol Clin Exp Res 45: 1424-1435.
Hoffmann, J., C. Villmann, M. Werner, and M. Hollmann. (2006). Investigation via ion pore transplantation of the putative relationship between glutamate receptors and K+ channels. Mol. Cell Neurosci 33: 358-370.
Howe, J.R. (2014). Modulation of non-NMDA receptor gating by auxiliary subunits. J. Physiol. [Epub: Ahead of Print]
Humeau, Y., D. Reisel, A.W. Johnson, T. Borchardt, V. Jensen, C. Gebhardt, V. Bosch, P. Gass, D.M. Bannerman, M.A. Good, Ø. Hvalby, R. Sprengel, and A. Lüthi. (2007). A pathway-specific function for different AMPA receptor subunits in amygdala long-term potentiation and fear conditioning. J. Neurosci. 27: 10947-10956.
Iacobucci, G.J., H. Wen, M. Helou, B. Liu, W. Zheng, and G.K. Popescu. (2021). Cross-subunit interactions that stabilize open states mediate gating in NMDA receptors. Proc. Natl. Acad. Sci. USA 118:.
Ishii, T., J.R. Stolz, and G.T. Swanson. (2020). Auxiliary Proteins are the Predominant Determinants of Differential Efficacy of Clinical Candidates Acting as AMPA Receptor Positive Allosteric Modulators. Mol Pharmacol 97: 336-350.
Jackson, A.C. and R.A. Nicoll. (2011). The expanding social network of ionotropic glutamate receptors: TARPs and other transmembrane auxiliary subunits. Neuron. 70: 178-199.
Jiao, H.F., X.D. Sun, R. Bates, L. Xiong, L. Zhang, F. Liu, L. Li, H.S. Zhang, S.Q. Wang, M.T. Xiong, M. Patel, A.M. Stranahan, W.C. Xiong, B.M. Li, and L. Mei. (2017). Transmembrane protein 108 is required for glutamatergic transmission in dentate gyrus. Proc. Natl. Acad. Sci. USA 114: 1177-1182.
Jin, R., S. Clark, A.M. Weeks, J.T. Dudman, E. Gouaux, and K.M. Partin. (2005). Mechanism of positive allosteric modulators acting on AMPA receptors. J. Neurosci. 25: 9027-9036.
Kamboj, R.K., D.D. Schoepp, S. Nutt, L. Shekter, B. Korczak, R.A. True, V. Rampersad, D.M. Zimmerman, and M.A. Wosnick MA. (1994). Molecular cloning, expression, and pharmacological characterization of humEAA1, a human kainate receptor subunit. J. Neurochem. 62:1-9.
Kang, J., and F.J. Turano. (2003). The putative glutamate receptor 1.1 (AtGLR1.1) functions as a regulator of carbon and nitrogen metabolism in Arabidopsis thaliana. Proc. Natl. Acad. Sci. U.S.A. 100: 6872-6877.
Karagöl, A., T. Karagöl, and S. Zhang. (2024). Molecular Dynamic Simulations Reveal that Water-Soluble QTY-Variants of Glutamate Transporters EAA1, EAA2 and EAA3 Retain the Conformational Characteristics of Native Transporters. Pharm Res. [Epub: Ahead of Print]
Karagöl, A., T. Karagöl, E. Smorodina, and S. Zhang. (2024). Structural bioinformatics studies of glutamate transporters and their AlphaFold2 predicted water-soluble QTY variants and uncovering the natural mutations of L->Q, I->T, F->Y and Q->L, T->I and Y->F. PLoS One 19: e0289644.
Karakas, E. and H. Furukawa. (2014). Crystal structure of a heterotetrameric NMDA receptor ion channel. Science 344: 992-997.
Karataeva, A.R., R.V. Klaassen, J. Ströder, M. Ruiperez-Alonso, J.J. Hjorth, P. van Nierop, S. Spijker, H.D. Mansvelder, and A.B. Smit. (2014). C-terminal interactors of the AMPA receptor auxiliary subunit Shisa9. PLoS One 9: e87360.
Kato, A.S., M.B. Gill, H. Yu, E.S. Nisenbaum, and D.S. Bredt. (2010). TARPs differentially decorate AMPA receptors to specify neuropharmacology. Trends Neurosci 33: 241-248.
Kato, A.S., M.B. Gill, M.T. Ho, H. Yu, Y. Tu, E.R. Siuda, H. Wang, Y.W. Qian, E.S. Nisenbaum, S. Tomita, and D.S. Bredt. (2010). Hippocampal AMPA receptor gating controlled by both TARP and cornichon proteins. Neuron. 68: 1082-1096.
Kennard, J.T., R. Barmanray, S. Sampurno, E. Ozturk, C.A. Reid, L. Paradiso, G.M. D'Abaco, A.H. Kaye, S.J. Foote, T.J. O'Brien, and K.L. Powell. (2011). Stargazin and AMPA receptor membrane expression is increased in the somatosensory cortex of Genetic Absence Epilepsy Rats from Strasbourg. Neurobiol Dis 42: 48-54.
Kim, K.S., D. Yan, and S. Tomita. (2010). Assembly and stoichiometry of the AMPA receptor and transmembrane AMPA receptor regulatory protein complex. J. Neurosci. 30: 1064-1072.
Krieger J., Bahar I. and Greger IH. (2015). Structure, Dynamics, and Allosteric Potential of Ionotropic Glutamate Receptor N-Terminal Domains. Biophys J. 109(6):1136-48.
Krieger, J., J.Y. Lee, I.H. Greger, and I. Bahar. (2019). Activation and desensitization of ionotropic glutamate receptors by selectively triggering pre-existing motions. Neurosci Lett 700: 22-29.
Krzeszowiec, W., A. Lewandowska, J.J. Lyczakowski, K. Bebko, S.S. Scholz, and H. Gabryś. (2023). Two types of GLR channels cooperate differently in light and dark growth of Arabidopsis seedlings. BMC Plant Biol 23: 358.
Kysilov, B., B. Hrcka Krausova, V. Vyklicky, T. Smejkalova, M. Korinek, M. Horak, H. Chodounska, E. Kudova, J. Cerny, and L. Vyklicky. (2022). Pregnane-based steroids are novel positive NMDA receptor modulators that may compensate for the effect of loss-of-function disease-associated GRIN mutations. Br J Pharmacol 179: 3970-3990.
Kysilov, B., V. Kuchtiak, B. Hrcka Krausova, A. Balik, M. Korinek, K. Fili, M. Dobrovolski, V. Abramova, H. Chodounska, E. Kudova, P. Bozikova, J. Cerny, T. Smejkalova, and L. Vyklicky. (2024). Disease-associated nonsense and frame-shift variants resulting in the truncation of the GluN2A or GluN2B C-terminal domain decrease NMDAR surface expression and reduce potentiating effects of neurosteroids. Cell Mol Life Sci 81: 36.
Ladislav, M., J. Cerny, J. Krusek, M. Horak, A. Balik, and L. Vyklicky. (2018). The LILI Motif of M3-S2 Linkers Is a Component of the NMDA Receptor Channel Gate. Front Mol Neurosci 11: 113.
Langer, K., A. Müller-Längle, J. Wempe, and B. Laube. (2021). Analysis of M4 Transmembrane Segments in NMDA Receptor Function: A Negative Allosteric Modulatory Site at the GluN1 M4 is Determining the Efficiency of Neurosteroid Modulation. Front Pharmacol 12: 769046.
Lee, C.H., W. Lü, J.C. Michel, A. Goehring, J. Du, X. Song, and E. Gouaux. (2014). NMDA receptor structures reveal subunit arrangement and pore architecture. Nature 511: 191-197.
Lee, J.H., G.B. Kang, H.H. Lim, K.S. Jin, S.H. Kim, M. Ree, C.S. Park, S.J. Kim, and S.H. Eom. (2008). Crystal structure of the GluR0 ligand-binding core from Nostoc punctiforme in complex with L-glutamate: structural dissection of the ligand interaction and subunit interface. J. Mol. Biol. 376: 308-316.
Lee, J.H., S.J. Park, S.H. Rho, Y.J. Im, M.K. Kim, G.B. Kang, and S.H. Eom. (2005). Crystallization and preliminary X-ray crystallographic analysis of the GluR0 ligand-binding core from Nostoc punctiforme. Acta Crystallogr Sect F Struct Biol Cryst Commun 61: 1020-1022.
Lemke, J.R., K. Geider, K.L. Helbig, H.O. Heyne, H. Schütz, J. Hentschel, C. Courage, C. Depienne, C. Nava, D. Heron, R.S. Møller, H. Hjalgrim, D. Lal, B.A. Neubauer, P. Nürnberg, H. Thiele, G. Kurlemann, G.L. Arnold, V. Bhambhani, D. Bartholdi, C.R. Pedurupillay, D. Misceo, E. Frengen, P. Strømme, D.J. Dlugos, E.S. Doherty, E.K. Bijlsma, C.A. Ruivenkamp, M.J. Hoffer, A. Goldstein, D.S. Rajan, V. Narayanan, K. Ramsey, N. Belnap, I. Schrauwen, R. Richholt, B.P. Koeleman, J. Sá, C. Mendonça, C.G. de Kovel, S. Weckhuysen, K. Hardies, P. De Jonghe, L. De Meirleir, M. Milh, C. Badens, M. Lebrun, T. Busa, C. Francannet, A. Piton, E. Riesch, S. Biskup, H. Vogt, T. Dorn, I. Helbig, J.L. Michaud, B. Laube, and S. Syrbe. (2016). Delineating the GRIN1 phenotypic spectrum: A distinct genetic NMDA receptor encephalopathy. Neurology 86: 2171-2178.
Li KW., Chen N. and Smit AB. (2013). Interaction proteomics of the AMPA receptor: towards identification of receptor sub-complexes. Amino Acids. 44(5):1247-51.
Li, D., H. Yuan, X.R. Ortiz-Gonzalez, E.D. Marsh, L. Tian, E.M. McCormick, G.J. Kosobucki, W. Chen, A.J. Schulien, R. Chiavacci, A. Tankovic, C. Naase, F. Brueckner, C. von Stülpnagel-Steinbeis, C. Hu, H. Kusumoto, U.B. Hedrich, G. Elsen, K. Hörtnagel, E. Aizenman, J.R. Lemke, H. Hakonarson, S.F. Traynelis, and M.J. Falk. (2016). GRIN2D Recurrent De Novo Dominant Mutation Causes a Severe Epileptic Encephalopathy Treatable with NMDA Receptor Channel Blockers. Am J Hum Genet 99: 802-816.
Li, J., J. Zhang, W. Tang, R.K. Mizu, H. Kusumoto, W. XiangWei, Y. Xu, W. Chen, J.B. Amin, C. Hu, V. Kannan, S.R. Keller, W.R. Wilcox, J.R. Lemke, S.J. Myers, S.A. Swanger, L.P. Wollmuth, S. Petrovski, S.F. Traynelis, and H. Yuan. (2019). De novo GRIN variants in NMDA receptor M2 channel pore-forming loop are associated with neurological diseases. Hum Mutat. [Epub: Ahead of Print]